OTP (orthopedia homeobox)
Signalling relations curated in SPIKE. Organism: Homo sapiens.

- Interacts with: GORASP2 (IP) [PMID 16713569]